Organism: Ajellomyces dermatitidis (strain ER-3 / ATCC MYA-2586) (Blastomyces dermatitidis)

Sub-pathway: L-methionine from S-methyl-5-thio-alpha-D-ribose 1-phosphate
Step 1 of 6: Methylthioribose-1-phosphate isomerase, gene MRI1, UniProt C5GGE5, EC 5.3.1.23
  5-(methylsulfanyl)-alpha-D-ribose 1-phosphate = 5-(methylsulfanyl)-D-ribulose 1-phosphate [RHEA:19989]
  Location: Cytoplasm. Nucleus
  Function: Catalyzes the interconversion of methylthioribose-1-phosphate (MTR-1-P) into methylthioribulose-1-phosphate (MTRu-1-P).
  Evidence for the pathway: by sequence model
Step 2 of 6: Methylthioribulose-1-phosphate dehydratase, gene MDE1, UniProt C5GGA4, EC 4.2.1.109
  5-(methylsulfanyl)-D-ribulose 1-phosphate = 5-methylsulfanyl-2,3-dioxopentyl phosphate + H2O [RHEA:15549]
  Cofactors: Zn(2+)
  Location: Cytoplasm
  Evidence for the pathway: by sequence model

Pathway: L-methionine biosynthesis via salvage pathway (amino-acid biosynthesis) in Ajellomyces dermatitidis (strain ER-3 / ATCC MYA-2586) (Blastomyces dermatitidis).
